A drug

[Properties]
- Formula: C15H11I3NO4. Na
- Exact mass: 672.7720
- Mol weight: 672.95

[Efficacy]
- Replenisher (thyroid hormone)

[Diseases]
- Hypothyroidism

[Targets]
- NR1A (THR)

[Pathways of the targets]
- Neuroactive ligand-receptor interaction (hsa04080)
- Thyroid hormone signaling pathway (hsa04919)

[Networks]
- TRH-TSH-TH signaling (nt06322)

[Class]
- Hormonal agent
- DG01953  Thyroid preparation
- DG01608  Thyroid hormone replenisher

This drug is Liothyronine sodium (JP18/USP).
KEGG drug D01011
Also called: Cytomel (TN); Triostat (TN)

[Products]
- LIOTHYRONINE SODIUM (A-S Medication Solutions), LIOTHYRONINE SODIUM (A-S Medication Solutions), LIOTHYRONINE SODIUM (AvKARE), LIOTHYRONINE SODIUM (Bryant Ranch Prepack), LIOTHYRONINE SODIUM (Bryant Ranch Prepack), LIOTHYRONINE SODIUM (Bryant Ranch Prepack), LIOTHYRONINE SODIUM (Bryant Ranch Prepack), LIOTHYRONINE SODIUM (Bryant Ranch Prepack), LIOTHYRONINE SODIUM (Cadila Healthcare Limited), LIOTHYRONINE SODIUM (DIRECT RX), LIOTHYRONINE SODIUM (Golden State Medical Supply), LIOTHYRONINE SODIUM (Greenstone LLC), LIOTHYRONINE SODIUM (Mayne Pharma), LIOTHYRONINE SODIUM (Northstar Rx LLC), LIOTHYRONINE SODIUM (PD-Rx Pharmaceuticals), LIOTHYRONINE SODIUM (Preferred Pharmaceuticals), LIOTHYRONINE SODIUM (Proficient Rx LP), LIOTHYRONINE SODIUM (SIGMAPHARM LABORATORIES), LIOTHYRONINE SODIUM (Sun Pharmaceutical Industries), LIOTHYRONINE SODIUM (Teva Pharmaceuticals USA), LIOTHYRONINE SODIUM (X-GEN Pharmaceuticals), LIOTHYRONINE SODIUM (Zydus Pharmaceuticals (USA))

[Classification]
- Anatomical Therapeutic Chemical (ATC) classification > H SYSTEMIC HORMONAL PREPARATIONS, EXCL. SEX HORMONES AND INSULINS > H03 THYROID THERAPY > H03A THYROID PREPARATIONS > H03AA Thyroid hormones > H03AA02 Liothyronine sodium
- USP drug classification > Hormonal Agents, Stimulant/Replacement/Modifying (Thyroid) > Liothyronine
- Therapeutic category of drugs in Japan > 2  Agents affecting individual organs > 24  Hormones > 243  Thyroid and parathyroid hormone preparations > 2431  Thyroid hormones
- Drug groups > Hormonal agent > DG01953  Thyroid preparation > DG01608  Thyroid hormone replenisher > DG01372  Liothyronine
- Target-based classification of drugs > Nuclear receptors > Thyroid hormone like receptors > Thyroid hormone receptor (THR) > NR1A (THR)
- Drugs listed in the Japanese Pharmacopoeia > Chemicals

[Comment]
- Therapeutic category: 2431
- ATC code: H03AA02
- Chemical structure group: DG01372
- Product (DG01372): D01011<JP/US>

[Cross-references]
- CAS: 55-06-1
- PubChem: 7848074
- LigandBox: D01011
- NIKKAJI: J1.372B
